ANAPC5
Organism: Homo sapiens
Identifier: Q9UJX4
Protein name: Anaphase-promoting complex subunit 5

Regulation collected from pathway and interaction resources:
- ANAPC4 (Anaphase-promoting complex subunit 4) activates ANAPC5 [CancerCellMap, HINT, NetPath, Wang; PMID 10500174, 12956947, 26083744, 27120157, 27259151, 27509861, 27522463, 31455778, 32307883, 33789095, 33961781, 35271311, 37735619]
- CDC23 (Cell division cycle protein 23 homolog) activates ANAPC5 [CancerCellMap, HINT, NetPath, Wang; PMID 10500174, 26083744, 26496610, 27120157, 27259151, 27509861, 27522463, 31455778, 32307883, 33789095, 33961781, 35271311, 37735619]
- ANAPC1 (Anaphase-promoting complex subunit 1) activates ANAPC5 [CancerCellMap, HINT, NetPath, Wang; PMID 10500174, 12956947, 26083744, 27120157, 27259151, 27509861, 27522463, 31455778, 32307883, 33789095, 33961781, 37735619]
- CDK1 (Cyclin-dependent kinase 1) activates ANAPC5 [ACSN, Wang; PMID 12124778, 15279786, 15917306, 17303408, 17660363, 18590585, 19652693, 7575488]
- FBXO5 (F-box only protein 5) inhibits ANAPC5 [ACSN, HINT; PMID 15279786, 17303408, 17660363, 18590585, 7575488, 16921029, 26083744, 33961781]
- CDC20 (Cell division cycle protein 20 homolog) activates ANAPC5 [HINT, Wang; PMID 12956947, 27120157, 27509861, 27522463, 31455778, 32307883, 33961781]
- CDC14A (Dual specificity protein phosphatase CDC14A) inhibits ANAPC5 [ACSN, Wang; PMID 15279786, 17303408, 17660363, 18590585, 20144767, 7575488]
- CDC27 (Cell division cycle protein 27 homolog) activates ANAPC5 [CancerCellMap, HINT, NetPath, SPIKE, Wang; PMID 10500174, 20360068, 21241890, 33961781, 35271311, 16189514]
- ANAPC2 (Anaphase-promoting complex subunit 2) activates ANAPC5 [CancerCellMap, HINT, NetPath, Wang; PMID 10500174, 12956947, 26083744, 33961781, 35271311]
- CDC16 (Cell division cycle protein 16 homolog) activates ANAPC5 [CancerCellMap, HINT, NetPath, Wang; PMID 10500174, 26496610, 33961781, 35271311]
- FZR1 (Fizzy-related protein homolog) activates ANAPC5 [CancerCellMap, HINT, NetPath, Wang; PMID 10500174, 12956947, 26083744, 33961781]
- PLK1 (Serine/threonine-protein kinase PLK1) activates ANAPC5 [ACSN, Wang; PMID 18931676, 19270156, 19622404, 19686080]
- ANAPC13 (Anaphase-promoting complex subunit 13) activates ANAPC5 [HINT, Wang; PMID 31455778, 33961781, 37735619]
- CCNB1 (G2/mitotic-specific cyclin-B1) activates ANAPC5 [HINT, Wang; PMID 20080579, 22193957]
- CDC26 (Anaphase-promoting complex subunit CDC26) activates ANAPC5 [HINT, Wang; PMID 33961781, 35271311]
- ANAPC10 (Anaphase-promoting complex subunit 10) activates ANAPC5 [CancerCellMap, NetPath, Wang; PMID 10500174]
- ANAPC7 (Anaphase-promoting complex subunit 7) activates ANAPC5 [NetPath, Wang; PMID 10500174]
- MYC (Myc proto-oncogene protein) activates ANAPC5 [SPIKE; PMID 17093053]
- TGFBR1 (TGF-beta receptor type-1) acts on ANAPC5 [HPRD, PhosphoPoint; PMID 15761153]
- Signalling regulators without a cited paper, each activates ANAPC5: ADRM1, ANAPC11, CDC14B, CHP1, CHP2, HSPB1, IDE, PAAF1, POMP, PPP3CA, PPP3CB, PPP3CC, PPP3R1, PPP3R2, PSMA1, PSMA2, PSMA3, PSMA4, PSMA5, PSMA6, PSMA7, PSMA8, PSMB1, PSMB10, PSMB11, PSMB2, PSMB3, PSMB4, PSMB5, PSMB6, PSMB7, PSMB8, PSMB9, PSMC1, PSMC2, PSMC3, PSMC4, PSMC5, PSMC6, PSMD1, PSMD10, PSMD11, PSMD12, PSMD13, PSMD14, PSMD2, PSMD3, PSMD4, PSMD5, PSMD6, PSMD7, PSMD8, PSMD9, PSME1, PSME2, PSME3, PSME4, PSMF1, RAD23B, SEM1, SLC10A2, TRIP12, UBE3A, UBE3C, UBQLN1, UBR1, UBXN1, UCHL5 [Wang]
- Signalling regulators without a cited paper, each inhibits ANAPC5: BUB1B, BUB3, CCNE1, CCNE2, CDK2, MAD2L1, MAD2L2 [Wang]
- ESR1 (Estrogen receptor) regulates transcription of ANAPC5 [HTRIdb; PMID 18414489]
- STAT6 (Signal transducer and activator of transcription 6) regulates transcription of ANAPC5 [PAZAR; PMID 21828071]
- Binding partners, no direction known: ANAPC5 [CancerCellMap, NetPath; PMID 10500174]; PABPC1 [HPRD, Lit-BM-17; PMID 15082755]; ZBTB16 [HPRD, SPIKE; PMID 16169070]

Intercellular roles and location: intracellular
NetPath pathways: Transforming growth factor beta (TGF-beta) receptor